Organism: Psychrobacter arcticus (strain DSM 17307 / VKM B-2377 / 273-4)

Sub-pathway: lipid IV(A) from (3R)-3-hydroxytetradecanoyl-[acyl-carrier-protein] and UDP-N-acetyl-alpha-D-glucosamine
Step 1 of 6: Acyl-[acyl-carrier-protein]--UDP-N-acetylglucosamine O-acyltransferase, gene lpxA (Psyc_1526), UniProt Q4FRI4, EC 2.3.1.129
  a (3R)-hydroxyacyl-[ACP] + UDP-N-acetyl-alpha-D-glucosamine = a UDP-3-O-[(3R)-3-hydroxyacyl]-N-acetyl-alpha-D-glucosamine + holo-[ACP] [RHEA:67812]
  Location: Cytoplasm
  Function: Involved in the biosynthesis of lipid A, a phosphorylated glycolipid that anchors the lipopolysaccharide to the outer membrane of the cell.
  Evidence for the pathway: by sequence model
Step 2 of 6: UDP-3-O-acyl-N-acetylglucosamine deacetylase, gene lpxC (Psyc_1744), UniProt Q4FQW6, EC 3.5.1.108
  a UDP-3-O-[(3R)-3-hydroxyacyl]-N-acetyl-alpha-D-glucosamine + H2O = a UDP-3-O-[(3R)-3-hydroxyacyl]-alpha-D-glucosamine + acetate [RHEA:67816]
  Cofactors: Zn(2+)
  Evidence for the pathway: by sequence model
Step 6 of 6: Tetraacyldisaccharide 4'-kinase, gene lpxK (Psyc_1315), UniProt Q4FS43, EC 2.7.1.130
  a lipid A disaccharide + ATP = a lipid IVA + ADP + H(+) [RHEA:67840]
  Evidence for the pathway: by sequence model

Pathway: lipid IV(A) biosynthesis (glycolipid biosynthesis) in Psychrobacter arcticus (strain DSM 17307 / VKM B-2377 / 273-4).
